Grb2-Pld2-Was complex
Organism: Mus musculus
Source: CORUM 5.0

Subunits:
1. Grb2
2. Pld2
3. Was